Compound: Decursin
KEGG compound C09258

## Properties
* Formula: C19H20O5
* Exact mass: 328.1311
* Mol weight: 328.36

## Classification
* Phytochemical compounds > Phenylpropanoids > Coumarins > Coumarins

## Cross-references
* CAS: 5928-25-6
* PubChem: 11449
* ChEBI: 4353
* KNApSAcK: C00002465
* NIKKAJI: J14.116J
